A compound

## Properties
- Formula: CN
- Exact mass: 26.0031
- Mol weight: 26.02

## Reactions
- Glycine + 2 Acceptor <=> this compound + CO2 + 2 Reduced acceptor + H+ (R00374, EC 1.4.99.5)
- Cyanohydrin <=> this compound + Aldehyde (R01409, EC 4.1.2.10, 4.1.2.11)
- Thiosulfate + this compound <=> Sulfite + Thiocyanate (R01931, EC 2.8.1.1)
- Cyanohydrin <=> Ketone + this compound (R02811, EC 4.1.2.10, 4.1.2.11)
- Cysteine + this compound <=> Hydrogen sulfide + 3-Cyano-L-alanine (R02846, EC 4.4.1.9)
- this compound + Cob(I)alamin + NADP+ <=> Cyanocobalamin + NADPH (R02999, EC 1.16.1.6)
- 1-Aminocyclopropane-1-carboxylate + Ascorbate + Oxygen <=> Ethylene + this compound + Dehydroascorbate + CO2 + 2 H2O (R07214, EC 1.14.17.4)
- (S)-Hydroxynitrile <=> this compound + Aldehyde (R09359, EC 4.1.2.47)

This compound is Cyanide ion.
KEGG compound C00177
Also called: Prussiate; CN-; Cyano; Cyanide

## Comment
- Hydrogen cyanide (conjugate acid)

## Cross-references
- CAS: 57-12-5
- PubChem: 3477
- ChEBI: 17514
- PDB-CCD: CYN[PDBj]
- J-GLOBAL: J55.295J
